Pathway: L-threonine biosynthesis
Organism: Nocardia farcinica (strain IFM 10152)

Class: Amino-acid biosynthesis

Sub-pathway: L-threonine from L-aspartate
Step 4 of 5: Homoserine kinase, gene thrB (NFA_10510), UniProt Q5Z0Z5, EC 2.7.1.39
  L-homoserine + ATP = O-phospho-L-homoserine + ADP + H(+) [RHEA:13985]
  Location: Cytoplasm
  Function: Catalyzes the ATP-dependent phosphorylation of L-homoserine to L-homoserine phosphate.
  Evidence for the pathway: by sequence model
